Pathway figure: Chirality axes (A) and possible regulators of leftward polarity bias (B)
Paper: Polarity reveals intrinsic cell chirality. Jingsong Xu, et al. Proc Natl Acad Sci U S A. 2007 May 29;104(22):9296-9300. PMC1890488, F3

Caption: Potential chirality axes (A) and possible regulators of leftward polarity bias (B). (A) Schematic diagram of an unpolarized cell resting on a coverslip, showing three chirality axes. Axis 1 is the arrow drawn from the center of the nucleus through the centrosome, and axis 2 is the vertical axis, from coverslip to medium. Orthogonal to the first two axes, axis 3 is the predicted direction of polarity to be assumed by the cell after addition of uniform fMLP: the pseudopod will be on the left, and the uropod will be on the right. (B) The diagram presents postulated relations among regulatory molecules we speculate may be involved in executing the leftward polarity bias of dHL60 cells. Solid lines connecting elements in the pathway represent steps documented in regulation of polarity and centrosome orientation in astrocytes and neurons (–). Dotted arrows with question marks indicate speculative links between a proposed chiral template and possible target steps in the pathway.
